RHEA:51356: N-(9Z-octadecenoyl)-L-glutamine + H2O = L-glutamine + (9Z)-octadecenoate

Left side:
- N-(9Z-octadecenoyl)-L-glutamine [N-oleoyl-L-glutaminate]: CHEBI:134033; formula C23H41N2O4, charge -1; SMILES CCCCCCCC/C=C\CCCCCCCC(=O)N[C@@H](CCC(N)=O)C(=O)[O-]
- H2O [water]: CHEBI:15377; formula H2O, charge 0; SMILES O
Right side:
- L-glutamine [L-glutamine zwitterion]: CHEBI:58359; formula C5H10N2O3, charge 0; SMILES NC(=O)CC[C@H]([NH3+])C(=O)[O-]
- (9Z)-octadecenoate [oleate]: CHEBI:30823; formula C18H33O2, charge -1; SMILES CCCCCCCC/C=C\CCCCCCCC(=O)[O-]
Reaction SMILES (left to right): CCCCCCCC/C=C\CCCCCCCC(=O)N[C@@H](CCC(N)=O)C(=O)[O-].[H]O[H]>>NC(=O)CC[C@H]([NH3+])C(=O)[O-].CCCCCCCC/C=C\CCCCCCCC(=O)[O-]
Status: approved, chemically balanced.
Gene Ontology function: GO:0004046 aminoacylase activity
Specific form of: an N-(fatty acyl)-L-glutamine + H2O = L-glutamine + a fatty acid (RHEA:64208)

Enzymes curated in Swiss-Prot (7 proteins, 6 organisms):
- Mus musculus (Mouse): Pm20d1, N-fatty-acyl-amino acid synthase/hydrolase PM20D1 (Q8C165; physiological direction left-to-right; experimental; PMID:27374330, PMID:32271712)
- Bos taurus (Bovine): PM20D1, N-fatty-acyl-amino acid synthase/hydrolase PM20D1 (Q2T9M7; physiological direction left-to-right; by similarity)
- Danio rerio (Zebrafish) (Brachydanio rerio): pm20d1.2, N-fatty-acyl-amino acid synthase/hydrolase PM20D1.2 (Q08BB2; physiological direction left-to-right; by similarity); pm20d1.1, N-fatty-acyl-amino acid synthase/hydrolase PM20D1.1 (Q32LT9; physiological direction left-to-right; by similarity)
- Gallus gallus (Chicken): PM20D1, N-fatty-acyl-amino acid synthase/hydrolase PM20D1 (Q5ZL18; physiological direction left-to-right; by similarity)
- Homo sapiens (Human): PM20D1, N-fatty-acyl-amino acid synthase/hydrolase PM20D1 (Q6GTS8; physiological direction left-to-right; by similarity)
- Xenopus tropicalis (Western clawed frog) (Silurana tropicalis): pm20d1, N-fatty-acyl-amino acid synthase/hydrolase PM20D1 (Q08BT9; physiological direction left-to-right; by similarity)

Literature: PMID:32271712, PMID:27374330
